Integrated neuroimmune–metabolic network in host–microbiota homeostasis
Integrative Neuroimmune Role of the Parasympathetic Nervous System, Vagus Nerve and Gut Microbiota in Stress Modulation: A Narrative Review. Natalia Kurhaluk, et al. Int J Mol Sci. 2025 Dec;26(23). PMC12692660, F6

Integrated neuroimmune–metabolic network in host–microbiota homeostasis. This network involves the modulation of inflammation (via NF-κB inhibition), the maintenance of redox balance (via Nrf2, or nuclear factor erythroid 2-related factor 2) and the control of mitochondrial quality (autophagy/mitophagy) through nitric oxide (NO) signalling, via both NOS-dependent (nitric oxide synthase) and microbiota-mediated pathways. The cholinergic anti-inflammatory reflex (α7 nAChR; alpha-7 nicotinic acetylcholine receptor), GABAergic and serotonergic neurotransmission, polyamine metabolism (spermidine) and the nuclear receptor PPARγ (peroxisome proliferator-activated receptor gamma) coordinate immune tolerance, metabolic adaptation and microbiota–host interactions, particularly under oxidative or inflammatory stress. Abbreviations: ACh—acetylcholine; α7nAChRs—α7 nicotinic acetylcholine receptors; GABA—γ-aminobutyric acid; HO-1—heme oxygenase-1; NF-κB—nuclear factor-kappa B; NO—nitric oxide; Nrf2—nuclear factor erythroid 2-related factor 2; NQO1—NAD(P)H:quinone oxidoreductase 1; NOS—nitric oxide synthase; PPARγ—peroxisome proliferator-activated receptor gamma. This figure was created using Servier Medical Art (available at https://smart.servier.com/) (accessed on 1 May 2025)

Automatic matches of the figure's words to Homo sapiens gene names (unchecked): PPARA, PPARD, PPARG, NFKB1, HMOX1, GABPA, NFE2L2, FGFR3, NOS1, NOS2, NOS3, CHRNA7
